Caption: Possible molecular mechanism of Iso on the pyroptotic hepatocyte damage induced by BaP in HL-7702 liver cells.
Paper: Isoorientin Attenuated the Pyroptotic Hepatocyte Damage Induced by Benzo[a]pyrene via ROS/NF-κB/NLRP3/Caspase-1 Signaling Pathway. Hao Li, et al. Antioxidants (Basel). 2021 Aug;10(8):1275. PMC8389279, F8
Pathway figure: Isoorientin Attenuated the Pyroptotic Hepatocyte Damage Induced by Benzopyrene via ROS/NFKB/NLRP3/Caspase-1 Signaling Pathway
